High-throughput cluster 292
Organism: Saccharomyces cerevisiae S288C
Source: YHTP2008, clusters from affinity purification and mass spectrometry

Subunits:
- MMT1
- PEX5